One subsystem of iAF987, a genome-scale metabolic model of Geobacter metallireducens GS-15: 95 reactions.

Boundary reactions, extracellular space, leaves the system: 4-Amino-4-deoxy-L-arabinose modified core oligosaccharide lipid B (G. metallireducens, variant 1); 4-Amino-4-deoxy-L-arabinose modified core oligosaccharide lipid A (G. metallireducens, variant 2); Guanine; Hydrogen; Hexadecanoate (n-C16:0); Hexadecenoate (n-C16:1); Hypoxanthine; Isobutyrate; L-Isoleucine; Isethionic acid; 4-Amino-4-deoxy-L-arabinose modified core oligosaccharide lipid A (G. metallireducens, variant 1); KDO(2)-lipid IV(A); KDO(2)-lipid IV(B); L-Leucine; KDO(2)-lipid (A); 2-Oxobutanoate; KDO(2)-lipid (B); 3-hydroxy tetradecanoate (n-C14:0); 3-Methylbutanoic acid; P-Cresol; 4-Hydroxy-benzyl alcohol; 4-Hydroxybenzaldehyde; L-Lysine; 4-Hydroxybenzoate; Methanol; L-Cysteate; Arsenate; Butanol; Butyrate (n-C4:0); Butanesulfonate; Benzoate; Benzaldehyde; Benzyl alcohol; Mn4+; Dodecanoate (n-C12:0); Anode (oxidized); Anode (reduced); Cathode (Oxidized); Cathode (reduced); Methanesulfonate; Ethanesulfonate; Ethanol; Formate; D-Galacturonate; D-Glucuronate; Glycerol; Nitrite; Nitrate; Octadecanoate (n-C18:0); Octadecenoate (n-C18:1); Oxalate; Phenol; Propionate (n-C3:0); 1-Propanol; Pentanoate; Pyruvate; Sulfoacetate; Taurine; Technetium(IV); Technetium(VII); Toluene; Thiosulfate; Tetradecanoate (n-C14:0); Tetradecenoate (n-C14:1); Uranium(IV); Uranium(VI); Vanadium(IV); Vanadium(V); L-Valine.
Boundary reactions, extracellular space, both ways: H+; H2O; Potassium; Magnesium; Manganese; Calcium; Cadmium; Chloride; CO2; Co2+; Chromate; Cu+; Copper; Molybdate; Fe2+; Nitrogen; Sodium; Ammonium; Nickel; Phosphate; Sulfite; Sulfate; Tungstate; Zinc.
Boundary reactions, extracellular space, enters the system: Acetate; Iron (Fe3+).

Subsystem: Extracellular exchange